Peptidoglycan recycling in Shewanella denitrificans (strain OS217 / ATCC BAA-1090 / DSM 15013)

Class: Cell wall biogenesis

Member: Anhydro-N-acetylmuramic acid kinase, gene anmK (Sden_2812), UniProt Q12KD5, EC 2.7.1.170
  1,6-anhydro-N-acetyl-beta-muramate + ATP + H2O = N-acetyl-D-muramate 6-phosphate + ADP + H(+) [RHEA:24952]
  Function: Catalyzes the specific phosphorylation of 1,6-anhydro-N-acetylmuramic acid (anhMurNAc) with the simultaneous cleavage of the 1,6-anhydro ring, generating MurNAc-6-P. Is required for the utilization of anhMurNAc either imported from the medium or derived from its own cell wall murein, and thus plays a role in cell wall recycling.
  Evidence for the pathway: by sequence model
